Organism: Homo sapiens
Modification: ubiquitination

Substrates and sites (the sources may list a subunit or partner of the modifying enzyme):
- VIM: Lys97 [SIGNOR; PMID 31862882]

Enzyme: RNF208
Protein name: RING finger protein 208